Organism: Mus musculus
Source: iPTMnet
Note: the organism is that of the substrates

Substrates (phosphorylation sites) (1):
- Bad (BCL2-associated agonist of cell death): S112 (UniProt); PMID 10611223

Enzyme: PAK4
